EC 5.99.1.2: DNA topoisomerase (BRENDA)
Reaction: ATP-independent breakage of single-stranded DNA, followed by passage and rejoining
Class: Isomerases > Other isomerases > Sole sub-subclass for isomerases that do not belong in the other subclasses
Synonyms: ATP-independent type I topoisomerase, AtTop1, bcTopo I, bcTopo IIIbeta, bi-subunit topoisomerase I, Bi-subunit topoisomerase IB, Ca-Top1, CrTop1, Dam DNA topoisomerase III, Deoxiribonucleate topoisomerase, Deoxiribonucleic topoisomerase, DNA Top IB, DNA topo I, DNA topoisomerase, DNA topoisomerase 1, DNA topoisomerase I, DNA topoisomerase I-B, DNA topoisomerase IB, DNA topoisomerase III, DNA topoisomerase IIIalpha, DNA topoisomerase type I, EcTOP, ETOP, HssTopoI, HsTop1, hTop1p, hTopI, hTopo, htopo I, hTopo IIIalpha, hTopoI, human DNA topoisomerase I, human Top1, human topo I, human topoisomerase I, Isomerase, deoxiribonucleate topo-, Late protein H6, LdTop1, LdTOP1L, LdTOP1LS, LdTOP1S, LdTopIIIbeta, MimiTopIB, MsTopA, MtbTopA, mTopoI, MtTOP1, MttopoI, Nicking-closing enzyme, OjTop1, OlTop1, omega-Protein, OpTop1, PfTopI, PfTopoI, Poxviridae topoisomerase IB, Relaxing enzyme, Reverse gyrase, SiRe_1176, SsTop3, Swivelase, top I, Top1, TOP1mt, Top1p, TopA, TopI, TopIB, topo 1, Topo I, topo IB, topo V, topoI, Topoisomerase, topoisomerase 1, Topoisomerase I, topoisomerase I homolog, topoisomerase IB, topoisomerase III, topoisomerase IIIalpha, topoisomerase IIIbeta, topoisomerase IV, topoisomerase V, topoIV, TopR1, TpI, Type I DNA topoisomerase, type I topoisomerase, type IA DNA topoisomerase, type IA topoisomerase, type IB topoisomerase, type IB topoisomerase V, Untwisting enzyme, Vaccinia DNA topoisomerase I, variola topoisomerase IB, vTopo, yeast DNA topoisomerase I, yeastTop1, YpTOP, YrdD, YTOP